The TM9 or Phg1 Targeting Receptor (Phg1) Family (TC 8.A.74)

Transporter Classification Database family. Class 8: Accessory Factors Involved in Transport; subclass 8.A: Auxiliary transport proteins.

TM9 family proteins (also named Phg1 proteins) control cell adhesion by determining the cell surface localization of adhesion proteins such as the Dictyostelium SibA protein. Perrin et al. 2015 showed that the glycine-rich transmembrane segments (TMSs) of SibA are sufficient to confer Phg1A-dependent surface targeting to a reporter protein. In Dictyostelium phg1A- knockout (KO) cells, proteins with glycine-rich TMSs were less efficiently transported out of the endoplasmic reticulum (ER) to the cell surface. Phg1A, as well as its human ortholog TM9SF4 specifically associated with glycine-rich TMSs. In human cells, genetic inactivation of TM9SF4 resulted in an increased retention of glycine-rich TMSs in the endoplasmic reticulum, whereas TM9SF4 overexpression enhanced their surface localization. The bulk of the TM9SF4 protein was localized in the Golgi complex, and a proximity-ligation assay suggested that it might interact with glycine-rich TMSs. It thus appears that one of the main roles of TM9 proteins is to serve as intramembrane cargo receptors controlling exocytosis and surface localization of a subset of membrane proteins (Perrin et al. 2015).